Beclomethasone
organism not stated, Comparative Toxicogenomics Database, MeSH D001507

Beclomethasone results in increased activity of protein:
- EGFR (PMID 22573732)

Interactions in context:
- CYP3A4 protein results in increased metabolism of Beclomethasone (PMID 23512537)
- CYP3A5 protein results in increased metabolism of Beclomethasone (PMID 23512537)
